# γ-Glutamyl carboxylase
Class: enzyme
Family: Carboxylases
Genes: human GGCX; mouse Ggcx; rat Ggcx

Ligands:
- Approved drug: anisindione (inhibitor, inhibition; human)